Curated chemical-gene interactions, Comparative Toxicogenomics Database
Organism: Rattus norvegicus

The compound binds to protein:
- Oprd1, Oprk1, Oprm1 (PMID 7562497)

Compound: Hydrocodone (MeSH D006853)
